Stab2: innate immunity interactions
Curated in InnateDB. Organism: Mus musculus.

- Neurod2 interacts with Stab2 (physical association; Stab2 dna). chromatin immunoprecipitation assay, embryonic brain, PMID 26341353